MNXR155694: DCTP deaminase

Reaction: H(+) + dCTP + H2O = dUTP + NH4(+)
Mass and charge balanced.
Compounds:
- H(+) (MNXM1; mnx:PROTON), H, charge 1, SMILES [H+]
- dCTP (MNXM360; chebi:61481), C9H12N3O13P3, charge -4, SMILES NC1=NC(=O)N([C@H]2C[C@H](O)[C@@H](COP(=O)([O-])OP(=O)([O-])OP(=O)([O-])[O-])O2)C=C1
- H2O (WATER; mnx:WATER), H2O, charge 0, SMILES [H]O[H]
- dUTP (MNXM452; chebi:61555), C9H11N2O14P3, charge -4, SMILES O=C1C=CN([C@H]2C[C@H](O)[C@@H](COP(=O)([O-])OP(=O)([O-])OP(=O)([O-])[O-])O2)C(=O)N1
- NH4(+) (MNXM729302; chebi:28938), H4N, charge 1, SMILES [H][N+]([H])([H])[H]
EC numbers: 3.5.4.13 (dCTP deaminase)

The same reaction in each source database:
- BiGG DCTPD (DCTP deaminase): DUTP C9H11N2O14P3 + Ammonium = DCTP C9H12N3O13P3 + H+ + H2O H2O
- BiGG DCTPD_1 (DCTP deaminase): DUTP C9H11N2O14P3 + Ammonia = DCTP C9H12N3O13P3 + H2O H2O
- KEGG R02325 (dCTP aminohydrolase): dCTP + H2O <=> dUTP + Ammonia
- MetaCyc DCTP-DEAM-RXN: H+ + H2O + dCTP => ammonium + dUTP
- Rhea 22680: dCTP + H2O + H(+) = dUTP + NH4(+)
- ModelSEED rxn01672 (dCTP aminohydrolase; 5-methyl-dCTP deaminase; Deoxycytidylate deaminase; R02325; dCTP deaminase; dCTPdeaminase; deoxycytidine triphosphate deaminase): H2O + H+ + dCTP = NH3 + dUTP
- ModelSEED rxn30006 (dCTP deaminase; 5-methyl-dCTP deaminase; DCTPD; Deoxycytidylate deaminase; dCTP aminohydrolase; dCTPdeaminase; deoxycytidine triphosphate deaminase): H2O + H+ + dCTP = NH3 + dUTP
- ModelSEED rxn32477 (dCTP deaminase; 5-methyl-dCTP deaminase; Deoxycytidylate deaminase; dCTP aminohydrolase; dCTPdeaminase; deoxycytidine triphosphate deaminase; rxn243_g): H2O + H+ + dCTP = NH3 + dUTP
- ModelSEED rxn32478 (dCTP deaminase; 5-methyl-dCTP deaminase; Deoxycytidylate deaminase; dCTP aminohydrolase; dCTPdeaminase; deoxycytidine triphosphate deaminase; rxn243_m): H2O + H+ + dCTP = NH3 + dUTP
- ModelSEED rxn32481 (dCTP deaminase; 5-methyl-dCTP deaminase; Deoxycytidylate deaminase; dCTP aminohydrolase; dCTPdeaminase; deoxycytidine triphosphate deaminase; rxn243_p): H2O + H+ + dCTP = NH3 + dUTP
- ModelSEED rxn32567 (dCTP deaminase; 5-methyl-dCTP deaminase; Deoxycytidylate deaminase; dCTP aminohydrolase; dCTPdeaminase; deoxycytidine triphosphate deaminase; rxn243_v): H2O + H+ + dCTP = NH3 + dUTP
- VMH DCTPD: h + Water + dCTP => Ammonium + dUTP
- VMH HMR_4672: Water + h + dCTP => Ammonium + dUTP
